Reaction: NADH (MNXM10) + Zeta-Carotene (MNXM726185) = All-trans-Phytofluene (MNXM147288) + NAD(+) (MNXM8)
Not balanced or not checked.
Compounds:
- NADH (MNXM10; chebi:57945), C21H27N7O14P2, charge -2, SMILES NC(=O)C1=CN([C@@H]2O[C@H](COP(=O)([O-])OP(=O)([O-])OC[C@H]3O[C@@H](N4C=NC5=C4N=CN=C5N)[C@H](O)[C@@H]3O)[C@@H](O)[C@H]2O)C=CC1
- Zeta-Carotene (MNXM726185; biggM:zcarote)
- All-trans-Phytofluene (MNXM147288; biggM:phytof)
- NAD(+) (MNXM8; chebi:57540), C21H26N7O14P2, charge -1, SMILES NC(=O)C1=CC=C[N+]([C@@H]2O[C@H](COP(=O)([O-])OP(=O)([O-])OC[C@H]3O[C@@H](N4C=NC5=C4N=CN=C5N)[C@H](O)[C@@H]3O)[C@@H](O)[C@H]2O)=C1

The same reaction in each source database:
- BiGG: H+ + Nicotinamide adenine dinucleotide - reduced + Zeta-Carotene = Nicotinamide adenine dinucleotide + All-trans-Phytofluene

Names: Phytofluene dehydrogenase

Source identifiers: BiGG PHYTFDH1
MetaNetX MNXR102657
